Organism: Mus musculus

Receptors in cell-cell communication lists:
Ccr4 (C-C chemokine receptor type 4): listed by Baccin 2020, CellChatDB v2, CellTalkDB, ConnectomeDB2025, LIANA mouse consensus, NicheNet v1, Skelly 2018; CCL signalling; secreted signaling; KEGG: mmu04060; inferred from the human pair; Chemokine; secreted ligand; curators' verdict: not expressed; PMID 10508268, 10699158, 9169480, 9430724
Ccr8 (C-C chemokine receptor type 8): listed by Baccin 2020, CellTalkDB, ConnectomeDB2025, LIANA mouse consensus, NicheNet v1, Skelly 2018, Yuzwa 2016; inferred from the human pair; Chemokine; secreted ligand; curators' verdict: not expressed; PMID 12050190, 10699158, 12832759, 9521068
Ackr1 (Atypical chemokine receptor 1): listed by Baccin 2020, CellChatDB v2, CellTalkDB, ConnectomeDB2025, NicheNet v1, Yuzwa 2016; CCL signalling; secreted signaling; inferred from the human pair; predicted; Chemokine; secreted ligand; curators' verdict: scavenger; PMID 26740381, 10699158, 15358176
Ackr2 (Atypical chemokine receptor 2): listed by Baccin 2020, CellChatDB v2, CellTalkDB, ConnectomeDB2025, LIANA mouse consensus, NicheNet v1; CCL signalling; secreted signaling; inferred from the human pair; predicted; Chemokine; secreted ligand; curators' verdict: scavenger; PMID 26740381, 15067078, 10699158, 25297873, 29469612
Cnot6 (CCR4-NOT transcription complex subunit 6): listed by Yuzwa 2016
Vcam1 (Vascular cell adhesion protein 1): listed by NicheNet v1; predicted

Ligand: Ccl17
Protein name: C-C motif chemokine 17